PCNAP1 (Homo sapiens): relations recorded in Comparative Toxicogenomics Database

PCNAP1 is affected by aflatoxin B1 [PMID 27153756]; benzo[a]pyrene [PMID 27901495].